ESX1 (Homo sapiens): relations recorded in Comparative Toxicogenomics Database

ESX1 is affected by Arsenic Trioxide [PMID 20458559]; benzo[a]pyrene [PMID 27901495]; butanal [PMID 26079696]; entinostat [PMID 27188386]; pentanal [PMID 26079696]; sodium arsenite [PMID 34032870]; valproic acid [PMID 17292431, 25979313, 29154799].